# Compound oxycodone and atropine (JP18)
KEGG drug D03872
Also called: Pavinal atropine (TN)

[Properties]
* Component: Oxycodone hydrochloride hydrate, Hydrocotarnine hydrochloride, Atropine sulfate

[Efficacy]
* Analgesic, Antitussive, Narcotic

[Classification]
* Drugs listed in the Japanese Pharmacopoeia > Chemicals

[Comment]
* Opium alkaloid

[Cross-references]
* PubChem: 17397956
